MNXR174977: ATP phosphohydrolase (polyamine-importing)

Reaction: H(+) (MNXM1) [side 1] + ADP (MNXM40333) [side 1] + caldopentamine (MNXM45250) [side 1] + phosphate (MNXM9) [side 1] = ATP (MNXM3) [side 1] + caldopentamine (MNXM45250) [side 2] + H2O (WATER) [side 1]
Mass and charge balanced. Transport between compartments.
EC numbers: 3.6.3.31 (Transferred entry: 7.6.2.11)

The same reaction in each source database:
- ModelSEED rxn18668 (ATP phosphohydrolase (polyamine-importing); 3.6.3.31-RXN.ce.metaexp.CPD-13491_CPD-13491; polyamine-transporting ATPase): H2O [inside] + ATP [inside] + N-(3-aminopropyl)-N'-(3-((3-aminopropyl)amino)propyl)-1,3-propanediamine [outside] = ADP [inside] + Phosphate [inside] + H+ [inside] + N-(3-aminopropyl)-N'-(3-((3-aminopropyl)amino)propyl)-1,3-propanediamine [inside]
